Possible Homo sapiens genes, matched automatically to the figure's text: AFM, CDK2, CCNB1, BAX

Caption: Proposed mechanisms involved in in vitro anticancer activity of surfactin. The anticancer activity of surfactin is associated with growth inhibition, cell cycle arrest, cell death (apoptosis), and metastasis inhibition. Surfactin treatment can inhibit cancer cell viability by inactivating the cell survival signaling pathways. Besides, surfactin regulates cell cycle-regulatory proteins, which are pivotal for cell cycle phase transition to block the proliferation of cancer cells. The apoptotic effect (intrinsic mitochondrial/caspase pathway) of surfactin is mediated by two different pathways that are triggered by high intracellular ROS formation, namely ERS/[Ca2+]i/ERK1/2 and JNK/ΔΨm /[Ca2+]i/Bax-to-Bcl-2 ratio/cyt c pathways. Surfactin-induced apoptosis is also associated with the changes in phospholipids composition that leads to a significant decrease in unsaturated degree of cellular fatty acids. Apart from these, surfactin also inhibits the invasion, migration and colony formation of cancer cells in the virtue of MMP-9 expression change that involves the inactivation of NF-κB, AP-1, PI3K/Akt, and ERK1/2 signaling pathways.
Paper: Anticancer Activities of Surfactin and Potential Application of Nanotechnology Assisted Surfactin Delivery. Yuan-Seng Wu, et al. Front Pharmacol. 2017;8:761. PMC5662584, F4
Pathway figure: Proposed mechanisms involved in in vitro anticancer activity of surfactin
